3alpha,7alpha,26-Trihydroxy-5beta-cholestane + NAD+ <=> 3alpha,7alpha-Dihydroxy-5beta-cholestan-26-al + NADH + H+
KEGG reaction R04805

Equation:
3alpha,7alpha,26-Trihydroxy-5beta-cholestane + NAD+ <=> 3alpha,7alpha-Dihydroxy-5beta-cholestan-26-al + NADH + H+

Compounds:
- NAD+ (C00003, C21H28N7O14P2)
- NADH (C00004, C21H29N7O14P2)
- H+ (C00080, H)
- 3alpha,7alpha,26-Trihydroxy-5beta-cholestane (C05444, C27H48O3)
- 3alpha,7alpha-Dihydroxy-5beta-cholestan-26-al (C05445, C27H46O3)

Substrate-product pairs:
- NAD+ / NADH (RC00001)
- 3alpha,7alpha,26-Trihydroxy-5beta-cholestane / 3alpha,7alpha-Dihydroxy-5beta-cholestan-26-al (RC00099)

Enzymes:
- alcohol dehydrogenase (EC 1.1.1.1)

Orthologs:
- alcohol dehydrogenase (ADH, K00001): Arabidopsis AT1G32780, AT1G64710, AT5G24760
